pathway: Glutathione metabolism

ModelSEED model template for microbial. Each reaction is followed by the functional roles that bring it into a model.

NADP + 2 GSH <=> NADPH + H+ + Oxidized glutathione (rxn00086; conditional)
  requires: Glutathione reductase (EC 1.8.1.7)
CoA + Oxidized glutathione <=> GSH + CoA-glutathione (rxn00824; conditional)
O2 + 2 GSH => H2O2 + Oxidized glutathione (rxn00090; conditional)
Oxidized glutathione + Protein dithiol <=> 2 GSH + Protein disulfide (rxn06527; conditional)
  requires: protein-disulfide reductase (glutathione) (EC 1.8.4.2)
NADP + Isocitrate <=> NADPH + CO2 + 2-Oxoglutarate (rxn00198; conditional)
  requires: isocitrate dehydrogenase (NADP+) (EC 1.1.1.42)
NADP + D-threo-Isocitric acid => NADPH + CO2 + 2-Oxoglutarate (rxn15022; conditional)
  requires: Isocitrate dehydrogenase [NADP] (EC 1.1.1.42)
NADP + D-erythro-Isocitric acid => NADPH + CO2 + 2-Oxoglutarate (rxn15023; gapfilling)
H2O2 + 2 GSH => 2 H2O + Oxidized glutathione (rxn00205; conditional)
  requires: Glutathione peroxidase (EC 1.11.1.9) OR glutathione peroxidase (EC 1.11.1.9)
2 GSH + Cystine <=> Oxidized glutathione + 2 Cysteine (rxn00822; conditional)
H2O + GSH <=> L-Glutamate + Cys-Gly (rxn00350; conditional)
  requires: Gamma-glutamyltranspeptidase (EC 2.3.2.2)
ATP + L-Glutamate + L-Cysteine => ADP + Phosphate + H+ + gamma-Glutamylcysteine (rxn00646; conditional)
  requires: Glutamate--cysteine ligase (EC 6.3.2.2) OR Glutathione biosynthesis bifunctional protein gshF (EC 6.3.2.2)(EC 6.3.2.3)
ATP + Glycine + gamma-Glutamylcysteine => ADP + Phosphate + GSH + H+ (rxn00351; conditional)
  requires: Glutathione biosynthesis bifunctional protein gshF (EC 6.3.2.2)(EC 6.3.2.3) OR Predicted alternative glutathione synthetase (EC 6.3.2.3) OR Glutathione synthetase (EC 6.3.2.3)
2 GSH + H2S2O3 <=> H+ + Sulfite + Oxidized glutathione + H2S (rxn06060; conditional)
Acetyl-CoA + R-S-Alanine <=> CoA + H+ + Mercapturic acid (rxn06626; conditional)
ATP + GSH + Spermine <=> ADP + Phosphate + H+ + Glutathionylspermine (rxn12042; conditional)
ATP + GSH + Glutathionylspermine <=> ADP + Phosphate + H+ + Bis(glutathionyl)spermine (rxn12043; conditional)
NADP + Bis(glutathionyl)spermine <=> NADPH + H+ + Bis(glutathionyl)spermine disulfide (rxn12046; conditional)
S-Adenosylmethioninamine + Cadaverine <=> H+ + 5-Methylthioadenosine + Aminopropylcadaverine (rxn12049; conditional)
ATP + GSH + Aminopropylcadaverine <=> ADP + Phosphate + H+ + Glutathionylaminopropylcadaverine (rxn12044; conditional)
ATP + GSH + Glutathionylaminopropylcadaverine <=> ADP + Phosphate + H+ + Homotrypanothione (rxn12045; conditional)
H2O + Homotrypanothione <=> GSH + Glutathionylaminopropylcadaverine (rxn12041; conditional)
2 H2O + ATP + 5-Oxoproline => ADP + Phosphate + L-Glutamate + H+ (rxn00186; conditional)
  requires: 5-oxoprolinase (EC 3.5.2.9)
H2O + Cys-Gly <=> Glycine + L-Cysteine (rxn00650; conditional)
  requires: Methionine aminopeptidase (EC 3.4.11.18) OR Cytosol aminopeptidase PepA (EC 3.4.11.1) OR Aminopeptidase YpdF (MP-, MA-, MS-, AP-, NP- specific) OR Membrane alanine aminopeptidase N (EC 3.4.11.2) OR Aminoacyl-histidine dipeptidase (Peptidase D) (EC 3.4.13.3) OR Isoaspartyl aminopeptidase (EC 3.4.19.5) OR Peptidase B (EC 3.4.11.23) OR Asp-X dipeptidase OR PepB aminopeptidase (EC 3.4.11.23)
ATP + GSH + Spermidine => ADP + Phosphate + H+ + Glutathionylspermidine (rxn01403; conditional)
  requires: Glutathionylspermidine synthase (EC 6.3.1.8) / Glutathionylspermidine amidohydrolase (EC 3.5.1.78) OR Glutathionylspermidine synthase (EC 6.3.1.8)
H2O + Glutathionylspermidine <=> GSH + Spermidine (rxn01404; conditional)
  requires: Glutathionylspermidine synthase (EC 6.3.1.8) / Glutathionylspermidine amidohydrolase (EC 3.5.1.78) OR Glutathionylspermidine amidohydrolase (EC 3.5.1.78)
NADP + 2 gamma-Glutamylcysteine <=> NADPH + H+ + Bis-gamma-glutamylcystine (rxn01980; conditional)
gamma-Glutamylcysteine => L-Cysteine + 5-Oxoproline (rxn01981; conditional)
  requires: Gamma-glutamyl cyclotransferase (EC 2.3.2.4)
NADP + TSH <=> NADPH + H+ + TSST (rxn02705; conditional)
H2O + TSST + 2'-Deoxyribonucleoside diphosphate <=> TSH + Ribonucleoside diphosphate (rxn12054; conditional)
H2O + TSH <=> GSH + Glutathionylspermidine (rxn12040; conditional)
ATP + GSH + Glutathionylspermidine <=> ADP + Phosphate + H+ + TSH (rxn02706; conditional)
Dehydroascorbate + TSH <=> L-Ascorbate + H+ + TSST (rxn12048; gapfilling)
GSH + L-Amino acid <=> Cys-Gly + (5-L-Glutamyl)-L-amino acid (rxn05952; conditional)
(5-L-Glutamyl)-L-amino acid <=> 5-Oxoproline + L-Amino acid (rxn06472; conditional)
NADP + Homotrypanothione <=> NADPH + H+ + Homotrypanothione disulfide (rxn12047; conditional)
TSH + ROOH <=> H2O + TSST + ROH (rxn12052; conditional)
  requires: peroxiredoxin (EC 1.11.1.15)